Glycine biosynthesis in Coxiella burnetii (strain RSA 493 / Nine Mile phase I)

Class: Amino-acid biosynthesis

Sub-pathway: glycine from L-serine
Step 1 of 1: Serine hydroxymethyltransferase, gene glyA (CBU_1419), UniProt Q83BT3, EC 2.1.2.1
  (6R)-5,10-methylene-5,6,7,8-tetrahydrofolate + glycine + H2O = (6S)-5,6,7,8-tetrahydrofolate + L-serine [RHEA:15481]
  Cofactors: pyridoxal 5'-phosphate
  Location: Cytoplasm
  Function: Catalyzes the reversible interconversion of serine and glycine with tetrahydrofolate (THF) serving as the one-carbon carrier. This reaction serves as the major source of one-carbon groups required for the biosynthesis of purines, thymidylate, methionine, and other important biomolecules. Also exhibits THF-independent aldolase activity toward beta-hydroxyamino acids, producing glycine and aldehydes, via a retro-aldol mechanism.
  Evidence for the pathway: by sequence model
